# Lactose 6'-phosphate
KEGG compound C05396

Properties
* Formula: C12H23O14P
* Exact mass: 422.0825
* Mol weight: 422.28

Reactions
* Lactose 6'-phosphate + H2O <=> beta-D-Glucose + D-Galactose 6-phosphate (R03256, EC 3.2.1.85)
* Protein N(pi)-phospho-L-histidine + Lactose <=> Protein histidine + Lactose 6'-phosphate (R04393, EC 2.7.1.207)

Pathways
* Galactose metabolism (map00052)
* Metabolic pathways (map01100)
* Phosphotransferase system (PTS) (map02060)

Comment
* Same as: G10517

Cross-references
* PubChem: 7765
* ChEBI: 28339
* J-GLOBAL: J2.755.851H
